AIDing antibody diversity by error-prone mismatch repair
AIDing antibody diversity by error-prone mismatch repair. Richard Chahwan, et al. Semin Immunol. ;24(4):293-300. PMC3422444, F2

DSBs are required to initiate CSR at S regions, and the MMR pathway plays a significant role promoting DSB formation. Similar to SHM, the MutSα heterodimer senses the AID-generated U:G mismatch, but here, the coordination of EXO1 nuclease activities and the MutLα heterodimer composed of MLH1 and PMS2, relays the MMR signaling cascade to favor the formation of DSBs. While Polη does not play a major role during CSR, PCNA ubiquitylation has been shown to be important for efficient CSR, therefore suggesting additional role(s). Once the break is produced, canonical DSB sensors like 53BP1, the ubiquitin ligases RNF8/RNF168 and the phosphorylated form of H2AX (γH2AX) ensure the initiation of recombination and ligation of the S junctions through non-homologous end joining (NHEJ) mechanisms. At this stage, MMR scaffolding functions and yet unknown regulating signals fine tune processing of the S-S junctions, balancing the use of two seemingly distinct versions of NHEJ: the canonical pathway and the alternative pathway.

Possible Homo sapiens genes, matched automatically to the figure's text: MSH2, MSH6, MLH1, PMS2, EXO1, RNF8, H2AX
